eupatilin
Mus musculus, Comparative Toxicogenomics Database, MeSH C045325

Interactions in context:
- eupatilin inhibits the reaction [lipopolysaccharide, E. coli O26-B6 results in increased expression of CCL2 mRNA] (PMID 21565208)
- eupatilin inhibits the reaction [lipopolysaccharide, E. coli O26-B6 results in increased expression of IL1B mRNA] (PMID 21565208)
- eupatilin inhibits the reaction [lipopolysaccharide, E. coli O26-B6 results in increased expression of IL6 mRNA] (PMID 21565208)
- eupatilin inhibits the reaction [lipopolysaccharide, E. coli O26-B6 results in increased phosphorylation of and results in increased degradation of NFKBIA protein] (PMID 21565208)
- eupatilin inhibits the reaction [lipopolysaccharide, E. coli O26-B6 results in increased expression of NOS2 mRNA] (PMID 21565208)
- eupatilin inhibits the reaction [lipopolysaccharide, E. coli O26-B6 results in increased expression of NOS2 protein] (PMID 21565208)
- eupatilin inhibits the reaction [lipopolysaccharide, E. coli O26-B6 results in increased expression of PTGS2 mRNA] (PMID 21565208)
- eupatilin inhibits the reaction [lipopolysaccharide, E. coli O26-B6 results in increased expression of PTGS2 protein] (PMID 21565208)
- eupatilin inhibits the reaction [lipopolysaccharide, E. coli O26-B6 affects the localization of RELA protein] (PMID 21565208)
- eupatilin inhibits the reaction [lipopolysaccharide, E. coli O26-B6 results in increased expression of TNF mRNA] (PMID 21565208)
